OR11H6 (olfactory receptor, family 11, subfamily H, member 6)
Signalling relations curated in SPIKE. Organism: Homo sapiens.

- Member of: Olfactory receptors-F11 (family)